Zn(2+)(out) + H(+)(out) = Zn(2+)(in) + H(+)(in)
Rhea reaction RHEA:71195

Left side:
- Zn(2+) [zinc(2+)] (outside): CHEBI:29105; formula Zn, charge 2; SMILES [Zn+2]
- H(+) [hydron] (outside): CHEBI:15378; formula H, charge 1; SMILES [H+]
Right side:
- Zn(2+) [zinc(2+)] (inside): CHEBI:29105; formula Zn, charge 2; SMILES [Zn+2]
- H(+) [hydron] (inside): CHEBI:15378; formula H, charge 1; SMILES [H+]
Reaction SMILES (left to right): [Zn+2].[H+]>>[Zn+2].[H+]
Status: approved, transport across a membrane, chemically balanced.
Cross-references: EcoCyc TRANS-RXN-346; MetaCyc TRANS-RXN-346

Enzymes curated in Swiss-Prot (58 proteins, 58 organisms):
- Escherichia coli (strain K12): zntB, Zinc transport protein ZntB (P64423; physiological direction left-to-right; experimental; PMID:29101379)
- Homo sapiens (Human): SLC11A2, Natural resistance-associated macrophage protein 2 (P49281; experimental; PMID:17109629)
- Rattus norvegicus (Rat): Slc11a2, Natural resistance-associated macrophage protein 2 (O54902; experimental; PMID:16091957, PMID:9242408)
- Citrobacter koseri (strain ATCC BAA-895 / CDC 4225-83 / SGSC4696): zntB, Zinc transport protein ZntB (A8AGD8; physiological direction left-to-right; by sequence model)
- Cronobacter sakazakii (strain ATCC BAA-894) (Enterobacter sakazakii): zntB, Zinc transport protein ZntB (A7MLI3; physiological direction left-to-right; by sequence model)
- Enterobacter sp. (strain 638): zntB, Zinc transport protein ZntB (A4WAT9; physiological direction left-to-right; by sequence model)
- Escherichia coli (strain 55989 / EAEC): zntB, Zinc transport protein ZntB (B7L5A9; physiological direction left-to-right; by sequence model)
- Escherichia coli (strain ATCC 8739 / DSM 1576 / NBRC 3972 / NCIMB 8545 / WDCM 00012 / Crooks): zntB, Zinc transport protein ZntB (B1ISR9; physiological direction left-to-right; by sequence model)
- Escherichia coli (strain K12 / DH10B): zntB, Zinc transport protein ZntB (B1XCH1; physiological direction left-to-right; by sequence model)
- Escherichia coli (strain K12 / MC4100 / BW2952): zntB, Zinc transport protein ZntB (C4ZV90; physiological direction left-to-right; by sequence model)
- Escherichia coli (strain SE11): zntB, Zinc transport protein ZntB (B6IA59; physiological direction left-to-right; by sequence model)
- Escherichia coli (strain SMS-3-5 / SECEC): zntB, Zinc transport protein ZntB (B1LG86; physiological direction left-to-right; by sequence model)
- Escherichia coli (strain UTI89 / UPEC): zntB, Zinc transport protein ZntB (Q1RC23; physiological direction left-to-right; by sequence model)
- Escherichia coli O127:H6 (strain E2348/69 / EPEC): zntB, Zinc transport protein ZntB (B7URE7; physiological direction left-to-right; by sequence model)
- Escherichia coli O139:H28 (strain E24377A / ETEC): zntB, Zinc transport protein ZntB (A7ZLH2; physiological direction left-to-right; by sequence model)
- Escherichia coli O157:H7: zntB, Zinc transport protein ZntB (P64425; physiological direction left-to-right; by sequence model)
- Escherichia coli O157:H7 (strain EC4115 / EHEC): zntB, Zinc transport protein ZntB (B5Z0R2; physiological direction left-to-right; by sequence model)
- Escherichia coli O17:K52:H18 (strain UMN026 / ExPEC): zntB, Zinc transport protein ZntB (B7N4F0; physiological direction left-to-right; by sequence model)
- Escherichia coli O1:K1 / APEC: zntB, Zinc transport protein ZntB (A1AAV3; physiological direction left-to-right; by sequence model)
- Escherichia coli O45:K1 (strain S88 / ExPEC): zntB, Zinc transport protein ZntB (B7MM18; physiological direction left-to-right; by sequence model)
- Escherichia coli O6:H1 (strain CFT073 / ATCC 700928 / UPEC): zntB, Zinc transport protein ZntB (P64424; physiological direction left-to-right; by sequence model)
- Escherichia coli O6:K15:H31 (strain 536 / UPEC): zntB, Zinc transport protein ZntB (Q0TI25; physiological direction left-to-right; by sequence model)
- Escherichia coli O7:K1 (strain IAI39 / ExPEC): zntB, Zinc transport protein ZntB (B7NHP3; physiological direction left-to-right; by sequence model)
- Escherichia coli O8 (strain IAI1): zntB, Zinc transport protein ZntB (B7LYL2; physiological direction left-to-right; by sequence model)
- Escherichia coli O81 (strain ED1a): zntB, Zinc transport protein ZntB (B7MUI4; physiological direction left-to-right; by sequence model)
- Escherichia coli O9:H4 (strain HS): zntB, Zinc transport protein ZntB (A7ZZT5; physiological direction left-to-right; by sequence model)
- Escherichia fergusonii (strain ATCC 35469 / DSM 13698 / CCUG 18766 / IAM 14443 / JCM 21226 / LMG 7866 / NBRC 102419 / NCTC 12128 / CDC 0568-73): zntB, Zinc transport protein ZntB (B7LRV3; physiological direction left-to-right; by sequence model)
- Klebsiella pneumoniae subsp. pneumoniae (strain ATCC 700721 / MGH 78578): zntB, Zinc transport protein ZntB (A6T884; physiological direction left-to-right; by sequence model)
- Klebsiella variicola (strain 342) (Klebsiella pneumoniae): zntB, Zinc transport protein ZntB (B5XRN5; physiological direction left-to-right; by sequence model)
- Mus musculus (Mouse): Slc11a2, Natural resistance-associated macrophage protein 2 (P49282; by similarity)
- Pectobacterium atrosepticum (strain SCRI 1043 / ATCC BAA-672) (Erwinia carotovora subsp. atroseptica): zntB, Zinc transport protein ZntB (Q6D5P8; physiological direction left-to-right; by sequence model)
- Pectobacterium carotovorum subsp. carotovorum (strain PC1): zntB, Zinc transport protein ZntB (C6DJ80; physiological direction left-to-right; by sequence model)
- Photorhabdus laumondii subsp. laumondii (strain DSM 15139 / CIP 105565 / TT01) (Photorhabdus luminescens subsp. laumondii): zntB, Zinc transport protein ZntB (Q7N3Y5; physiological direction left-to-right; by sequence model)
- Salmonella agona (strain SL483): zntB, Zinc transport protein ZntB (B5F5B8; physiological direction left-to-right; by sequence model)
- Salmonella arizonae (strain ATCC BAA-731 / CDC346-86 / RSK2980): zntB, Zinc transport protein ZntB (A9MQT3; physiological direction left-to-right; by sequence model)
- Salmonella choleraesuis (strain SC-B67): zntB, Zinc transport protein ZntB (Q57P04; physiological direction left-to-right; by sequence model)
- Salmonella dublin (strain CT_02021853): zntB, Zinc transport protein ZntB (B5FUN9; physiological direction left-to-right; by sequence model)
- Salmonella enteritidis PT4 (strain P125109): zntB, Zinc transport protein ZntB (B5R4D6; physiological direction left-to-right; by sequence model)
- Salmonella heidelberg (strain SL476): zntB, Zinc transport protein ZntB (B4TIS9; physiological direction left-to-right; by sequence model)
- Salmonella newport (strain SL254): zntB, Zinc transport protein ZntB (B4T6P7; physiological direction left-to-right; by sequence model)
- Salmonella paratyphi A (strain AKU_12601): zntB, Zinc transport protein ZntB (B5BJ69; physiological direction left-to-right; by sequence model)
- Salmonella paratyphi A (strain ATCC 9150 / SARB42): zntB, Zinc transport protein ZntB (Q5PHR6; physiological direction left-to-right; by sequence model)
- Salmonella paratyphi B (strain ATCC BAA-1250 / SPB7): zntB, Zinc transport protein ZntB (A9MXN2; physiological direction left-to-right; by sequence model)
- Salmonella paratyphi C (strain RKS4594): zntB, Zinc transport protein ZntB (C0Q3V4; physiological direction left-to-right; by sequence model)
- Salmonella schwarzengrund (strain CVM19633): zntB, Zinc transport protein ZntB (B4TWA8; physiological direction left-to-right; by sequence model)
- Salmonella typhi: zntB, Zinc transport protein ZntB (Q8Z784; physiological direction left-to-right; by sequence model)
- Salmonella typhimurium (strain LT2 / SGSC1412 / ATCC 700720): zntB, Zinc transport protein ZntB (Q9EYX5; physiological direction left-to-right; by sequence model)
- Shigella boydii serotype 18 (strain CDC 3083-94 / BS512): zntB, Zinc transport protein ZntB (B2U0Y9; physiological direction left-to-right; by sequence model)
- Shigella boydii serotype 4 (strain Sb227): zntB, Zinc transport protein ZntB (Q320D7; physiological direction left-to-right; by sequence model)
- Shigella dysenteriae serotype 1 (strain Sd197): zntB, Zinc transport protein ZntB (Q32GI7; physiological direction left-to-right; by sequence model)
- Shigella flexneri: zntB, Zinc transport protein ZntB (Q83KS5; physiological direction left-to-right; by sequence model)
- Shigella flexneri serotype 5b (strain 8401): zntB, Zinc transport protein ZntB (Q0T3Y9; physiological direction left-to-right; by sequence model)
- Shigella sonnei (strain Ss046): zntB, Zinc transport protein ZntB (Q3Z192; physiological direction left-to-right; by sequence model)
- Vibrio parahaemolyticus serotype O3:K6 (strain RIMD 2210633): zntB, Zinc transport protein ZntB (Q87M69; physiological direction left-to-right; by similarity)
- Yersinia enterocolitica serotype O:8 / biotype 1B (strain NCTC 13174 / 8081): zntB, Zinc transport protein ZntB (A1JNE0; physiological direction left-to-right; by sequence model)
- Yersinia pestis: zntB, Zinc transport protein ZntB (Q8ZE46; physiological direction left-to-right; by sequence model)
- Yersinia pseudotuberculosis serotype I (strain IP32953): zntB, Zinc transport protein ZntB (Q66A75; physiological direction left-to-right; by sequence model)
- Yersinia pseudotuberculosis serotype O:1b (strain IP 31758): zntB, Zinc transport protein ZntB (A7FHP6; physiological direction left-to-right; by sequence model)

Literature: PMID:22736759, PMID:29101379, PMID:9242408
